3-oxo-cis-vaccenoyl-ACPs (cpd22077) in ModelSEED biochemistry

formula C29H52N2O9PRS, charge -2; SMILES *[NH2+][C@@H](COP(=O)([O-])OCC(C)(C)[C@@H](O)C(=O)NCCC(=O)NCCSC(=O)CC(=O)CCCCCCC/C=C\CCCCCC)C(*)=O

Synonyms: O-(S-3-oxo-(11Z)-octadecenoylpantetheine-4'-phosphoryl)-L-serine residue; a 3-oxo-cis-vacc-11-enoyl-[acp]; a 3-oxo-cis-vacc-11-enoyl-[acyl-carrier protein]; a 3-oxo-cis-vaccenoyl-[acp]; a 3-oxo-cis-vaccenoyl-[acyl-carrier protein]; an (11Z)- 3-oxovacc-11-enoyl-[acp]; an (11Z)-3-oxooctadec-11-enoyl-[acp]

MetaCyc 3-oxo-cis-vaccenoyl-ACPs; ChEBI 138538; BiGG 3ocvac11eACP

Formed in:
- Malonyl-acyl-carrierprotein- + Palmitoleoyl-ACPs <=> CO2 + ACP + 3-oxo-cis-vaccenoyl-ACPs (rxn17469, EC 2.3.1.179)
- NADP + R-3-hydroxy-cis-vaccenoyl-ACPs <=> NADPH + H+ + 3-oxo-cis-vaccenoyl-ACPs (rxn25661, EC 1.1.1.100)
- Malonyl-acyl-carrierprotein- + Palmitoleoyl-ACPs + (Z)-hexadec-11-enoyl-ACP <=> CO2 + ACP + 3-oxo-cis-vaccenoyl-ACPs + (Z)-3-oxooctadec-13-enoyl-ACP (rxn27506, EC 2.3.1.179)